MRE11 (MRE11 meiotic recombination 11 homolog A (S. cerevisiae))
Signalling relations curated in SPIKE. Organism: Homo sapiens.

- Member of: MRE11-complex (complex); MRN (complex)
- Upstream: PRMT1 activates (+) MRE11 by methylation [Boisvert 2005, PMID 15741314]
- Upstream: ATR regulates (effect not stated) MRE11 by phosphorylation. Stokes et al (Comb Lab) [Stokes 2007, PMID 18077418]
- Upstream: ATM regulates (effect not stated) MRE11 by phosphorylation. Reported by Martin Lavin in ATW05 (Ser676 and S678)
- Upstream: PARP1 activates (+) MRE11 by physical interaction [Haince 2008, PMID 18025084]
- Interacts with: NLRP2 [PMID 12419185]; DBP [PMID 15140983]; H2AX (Y2H) [PMID 12419185, 17145710]; DCLRE1B (IP) [PMID 18469862]; CCNE1 (Y2H) [PMID 12607005, 17145710]; XRCC6 (IP) [PMID 16189514]; MDC1 (Y2H) [PMID 17145710]; NEK1 (Y2H) [PMID 14690447, 17145710]; NBN (Y2H) [PMID 17145710]